Regulatory mechanism of hUCMSC-derived exosomal miR-146a involved in OC cell proliferation and drug resistance
Exosomal microRNA-146a derived from mesenchymal stem cells increases the sensitivity of ovarian cancer cells to docetaxel and taxane via a LAMC2-mediated PI3K/Akt axis. Liya Qiu, et al. Int J Mol Med. 2020 Aug;46(2):609-620. PMC7307828, Figure 7

Regulatory mechanism of hUCMSC-derived exosomal miR-146a involved in OC cell proliferation and drug resistance. hUCMSC-derived exosomal miR-146a impeded the proliferation and drug resistance of OC cells by targeting LAMC2 to regulate the PI3K/Akt signaling pathway. hUCMSCs, human umbilical cord mesenchymal stem cells; miR, microRNA; OC, ovarian cancer.

Candidate Homo sapiens genes, from OCR of the figure and alias matching: LAMC2, AKT2, AKT3, AKT1
